Copper (part 9 of 14)
Homo sapiens, Comparative Toxicogenomics Database, MeSH D003300

- [NSC 689534 binds to Copper] which results in decreased expression of NTHL1 mRNA (PMID 20971185)
- [Chelating Agents binds to Copper] which results in decreased expression of NTN3 mRNA (PMID 31162603)
- [NSC 689534 binds to Copper] which results in decreased expression of NTS mRNA (PMID 20971185)
- [Disulfiram binds to Copper] which results in decreased expression of NUBP1 mRNA (PMID 24690739)
- [NSC 689534 binds to Copper] which results in decreased expression of NUCKS1 mRNA (PMID 20971185)
- [NSC 689534 binds to Copper] which results in decreased expression of NUDT19 mRNA (PMID 20971185)
- [NSC 689534 binds to Copper] which results in decreased expression of NUDT21 mRNA (PMID 20971185)
- [Thiosemicarbazones binds to Copper] which results in increased expression of NUMA1 protein (PMID 20931265)
- [NSC 689534 binds to Copper] which results in decreased expression of NUP214 mRNA (PMID 20971185)
- [NSC 689534 binds to Copper] which results in increased expression of NUP58 mRNA (PMID 20971185)
- [NSC 689534 binds to Copper] which results in decreased expression of NUP93 mRNA (PMID 20971185)
- [NSC 689534 binds to Copper] which results in increased expression of NUPR1 mRNA (PMID 20971185)
- [NSC 689534 binds to Copper] which results in decreased expression of NUSAP1 mRNA (PMID 20971185)
- [Disulfiram binds to Copper] which results in decreased expression of NXF1 mRNA (PMID 24690739)
- [Disulfiram binds to Copper] which results in decreased expression of NXT2 mRNA (PMID 24690739)
- [NSC 689534 binds to Copper] which results in decreased expression of OAS3 mRNA (PMID 20971185)
- [Disulfiram binds to Copper] which results in increased expression of OASL mRNA (PMID 24690739)
- [NSC 689534 binds to Copper] which results in decreased expression of OBSL1 mRNA (PMID 20971185)
- [NSC 689534 binds to Copper] which results in increased expression of OCLN mRNA (PMID 20971185)
- [NSC 689534 binds to Copper] which results in increased expression of OGA mRNA (PMID 20971185)
- [NSC 689534 binds to Copper] which results in decreased expression of OGFRL1 mRNA (PMID 20971185)
- [NSC 689534 binds to Copper] which results in increased expression of OLAH mRNA (PMID 20971185)
- [NSC 689534 binds to Copper] which results in increased expression of OPTN mRNA (PMID 20971185)
- [NSC 689534 binds to Copper] which results in decreased expression of ORC1 mRNA (PMID 20971185)
- [Chelating Agents binds to Copper] which results in increased expression of ORC6 mRNA (PMID 30911355)
- [NSC 689534 binds to Copper] which results in increased expression of OSCAR mRNA (PMID 20971185)
- [NSC 689534 binds to Copper] which results in increased expression of OSER1 mRNA (PMID 20971185)
- [Chelating Agents binds to Copper] which results in increased expression of OSGIN1 mRNA (PMID 30911355)
- [NSC 689534 binds to Copper] which results in increased expression of OSGIN1 mRNA (PMID 20971185)
- [Chelating Agents binds to Copper] which results in increased expression of OSMR mRNA (PMID 30911355)
- [Disulfiram binds to Copper] which results in increased expression of OSMR mRNA (PMID 24690739)
- [NSC 689534 binds to Copper] which results in decreased expression of OSR2 mRNA (PMID 20971185)
- [NSC 689534 binds to Copper] which results in increased expression of OTUD1 mRNA (PMID 20971185)
- [NSC 689534 binds to Copper] which results in decreased expression of OTULINL mRNA (PMID 20971185)
- [NSC 689534 binds to Copper] which results in decreased expression of P2RX5 mRNA (PMID 20971185)
- [Disulfiram binds to Copper] which results in increased expression of P3H3 mRNA (PMID 24690739)
- [Disulfiram binds to Copper] which results in increased expression of P3H4 mRNA (PMID 24690739)
- P4HB protein binds to Copper (PMID 14534351, 15359738)
- [NSC 689534 binds to Copper] which results in increased expression of PABPC1L mRNA (PMID 20971185)
- [NSC 689534 binds to Copper] which results in decreased expression of PACSIN3 mRNA (PMID 20971185)
- [NSC 689534 binds to Copper] which results in increased expression of PAG1 mRNA (PMID 20971185)
- [NSC 689534 binds to Copper] which results in decreased expression of PAGR1 mRNA (PMID 20971185)
- [NSC 689534 binds to Copper] which results in decreased expression of PAIP1 mRNA (PMID 20971185)
- [NSC 689534 binds to Copper] which results in decreased expression of PAK1 mRNA (PMID 20971185)
- [Chelating Agents binds to Copper] which results in increased expression of PAK2 mRNA (PMID 30911355)
- [NSC 689534 binds to Copper] which results in increased expression of PALLD mRNA (PMID 20971185)
- [NSC 689534 binds to Copper] which results in decreased expression of PALMD mRNA (PMID 20971185)
- [NSC 689534 binds to Copper] which results in increased expression of PANX2 mRNA (PMID 20971185)
- [NSC 689534 binds to Copper] which results in increased expression of PAPPA2 mRNA (PMID 20971185)
- [NSC 689534 binds to Copper] which results in decreased expression of PAPSS2 mRNA (PMID 20971185)
- [NSC 689534 binds to Copper] which results in increased expression of PARD6B mRNA (PMID 20971185)
- [Copper co-treated with [arsenic trichloride results in increased abundance of Arsenic]] results in decreased expression of PARK7 mRNA (PMID 35809665)
- [Chelating Agents binds to Copper] which results in decreased expression of PARP1 mRNA (PMID 30911355)
- [Chelating Agents binds to Copper] which results in increased cleavage of PARP1 protein (PMID 30911355)
- [Copper co-treated with Disulfiram] results in increased cleavage of PARP1 protein (PMID 23033007)
- [Disulfiram binds to Copper] which results in increased cleavage of PARP1 protein (PMID 17079463, 24690739)
- [Lead co-treated with Cadmium co-treated with Mercury co-treated with Copper co-treated with Zinc co-treated with Manganese co-treated with Chromium co-treated with Nickel] results in increased cleavage of PARP1 protein (PMID 29115570)
- Luteolin inhibits the reaction [[Lead co-treated with Cadmium co-treated with Mercury co-treated with Copper co-treated with Zinc co-treated with Manganese co-treated with Chromium co-treated with Nickel] results in increased cleavage of PARP1 protein] (PMID 29115570)
- [NSC 689534 binds to Copper] which results in decreased expression of PARP1 mRNA (PMID 20971185)
- [NSC 689534 binds to Copper] which results in increased cleavage of PARP1 protein (PMID 20971185)
- [Chelating Agents binds to Copper] which results in increased expression of PARP2 mRNA (PMID 30911355)
- [Chelating Agents binds to Copper] which results in decreased expression of PARP3 mRNA (PMID 30911355)
- [Chelating Agents binds to Copper] which results in increased expression of PARP4 mRNA (PMID 30911355)
- [NSC 689534 binds to Copper] which results in decreased expression of PATZ1 mRNA (PMID 20971185)
- [NSC 689534 binds to Copper] which results in decreased expression of PAXIP1 mRNA (PMID 20971185)
- [NSC 689534 binds to Copper] which results in decreased expression of PBK mRNA (PMID 20971185)
- [NSC 689534 binds to Copper] which results in decreased expression of PBX1 mRNA (PMID 20971185)
- [NSC 689534 binds to Copper] which results in decreased expression of PCDH18 mRNA (PMID 20971185)
- [NSC 689534 binds to Copper] which results in increased expression of PCDH7 mRNA (PMID 20971185)
- [Chelating Agents binds to Copper] which results in increased expression of PCK2 mRNA (PMID 30911355)
- [Disulfiram binds to Copper] which results in increased expression of PCK2 mRNA (PMID 24690739)
- [NSC 689534 binds to Copper] which results in increased expression of PCK2 mRNA (PMID 20971185)
- [NSC 689534 binds to Copper] which results in decreased expression of PCLAF mRNA (PMID 20971185)
- [Chelating Agents binds to Copper] which results in decreased expression of PCNA mRNA (PMID 30911355)
- [NSC 689534 binds to Copper] which results in decreased expression of PCNA mRNA (PMID 20971185)
- [Disulfiram binds to Copper] which results in increased expression of PCNX4 mRNA (PMID 24690739)
- [NSC 689534 binds to Copper] which results in decreased expression of PCSK9 mRNA (PMID 20971185)
- [NSC 689534 binds to Copper] which results in decreased expression of PDE3B mRNA (PMID 20971185)
- [Disulfiram binds to Copper] which results in increased expression of PDE5A mRNA (PMID 24690739)
- [NSC 689534 binds to Copper] which results in increased expression of PDE5A mRNA (PMID 20971185)
- [Thiosemicarbazones binds to Copper] which results in increased expression of PDE5A protein (PMID 20931265)
- [Chelating Agents binds to Copper] which results in increased expression of PDGFA mRNA (PMID 30911355)
- [NSC 689534 binds to Copper] which results in increased expression of PDGFA mRNA (PMID 20971185)
- [Chelating Agents binds to Copper] which affects the expression of PDGFB mRNA (PMID 30911355)
- [Chelating Agents binds to Copper] which results in decreased expression of PDGFC mRNA (PMID 30911355)
- [NSC 689534 binds to Copper] which results in increased expression of PDGFC mRNA (PMID 20971185)
- [Chelating Agents binds to Copper] which results in decreased expression of PDGFD mRNA (PMID 30911355)
- [NSC 689534 binds to Copper] which results in decreased expression of PDGFRA mRNA (PMID 20971185)
- [Chelating Agents binds to Copper] which results in decreased expression of PDGFRB mRNA (PMID 30911355)
- [Disulfiram binds to Copper] which results in increased expression of PDGFRB mRNA (PMID 24690739)
- PDIA3 protein binds to Copper (PMID 14534351, 15359738)
- [Disulfiram binds to Copper] which results in increased expression of PDLIM5 mRNA (PMID 24690739)
- [NSC 689534 binds to Copper] which results in increased expression of PDP1 mRNA (PMID 20971185)
- [Chelating Agents binds to Copper] which results in increased expression of PDPK1 mRNA (PMID 30911355)
- [Disulfiram binds to Copper] which results in increased expression of and results in increased phosphorylation of and results in increased ubiquitination of PDPN protein (PMID 24690739)
- [Disulfiram binds to Copper] which results in decreased expression of PDRG1 mRNA (PMID 24690739)
- [NSC 689534 binds to Copper] which results in decreased expression of PDSS1 mRNA (PMID 20971185)
- [NSC 689534 binds to Copper] which results in decreased expression of PEBP1 mRNA (PMID 20971185)
- PEBP1 protein binds to Copper (PMID 15359738)
- [NSC 689534 binds to Copper] which results in increased expression of PECR mRNA (PMID 20971185)
- [Chelating Agents binds to Copper] which results in increased expression of PERP mRNA (PMID 30911355)
- [NSC 689534 binds to Copper] which results in decreased expression of PFAS mRNA (PMID 20971185)
- PFN1 protein binds to Copper (PMID 14534351)
- PGAM1 protein binds to Copper (PMID 15359738)
- [Organoselenium Compounds binds to Copper] which results in increased expression of PGF mRNA (PMID 25167922)
- PGK1 protein binds to Copper (PMID 15359738)
- PGLYRP2 protein binds to Copper (PMID 23896426)
- [NSC 689534 binds to Copper] which results in increased expression of PGM3 mRNA (PMID 20971185)
- [NSC 689534 binds to Copper] which results in decreased expression of PGP mRNA (PMID 20971185)
- [NSC 689534 binds to Copper] which results in decreased expression of PHACTR3 mRNA (PMID 20971185)
- [NSC 689534 binds to Copper] which results in decreased expression of PHB1 mRNA (PMID 20971185)
- [NSC 689534 binds to Copper] which results in increased expression of PHEX mRNA (PMID 20971185)
- [NSC 689534 binds to Copper] which results in increased expression of PHF1 mRNA (PMID 20971185)
- [NSC 689534 binds to Copper] which results in decreased expression of PHF10 mRNA (PMID 20971185)
- [NSC 689534 binds to Copper] which results in increased expression of PHF11 mRNA (PMID 20971185)
- [NSC 689534 binds to Copper] which results in decreased expression of PHF19 mRNA (PMID 20971185)
- [Chelating Agents binds to Copper] which results in increased expression of PHGDH mRNA (PMID 30911355, 31162603)
- [Disulfiram binds to Copper] which results in decreased expression of PHLDA2 mRNA (PMID 24690739)
- [Disulfiram binds to Copper] which results in increased expression of PHLDB2 mRNA (PMID 24690739)
- [Chelating Agents binds to Copper] which results in increased expression of PHLPP1 mRNA (PMID 30911355)
- [Chelating Agents binds to Copper] which results in increased expression of PHLPP2 mRNA (PMID 30911355)
- [NSC 689534 binds to Copper] which results in increased expression of PI3 mRNA (PMID 20971185)
- [Chelating Agents binds to Copper] which results in increased expression of PIAS mRNA (PMID 30911355)
- [Chelating Agents binds to Copper] which results in decreased expression of PIDD1 mRNA (PMID 30911355)
- [NSC 689534 binds to Copper] which results in increased expression of PIGA mRNA (PMID 20971185)
- [Disulfiram binds to Copper] which results in increased expression of PIGQ mRNA (PMID 24690739)
- [NSC 689534 binds to Copper] which results in decreased expression of PIGU mRNA (PMID 20971185)
- [NSC 689534 binds to Copper] which results in decreased expression of PIGX mRNA (PMID 20971185)
- [Chelating Agents binds to Copper] which results in decreased expression of PIK3AP1 mRNA (PMID 30911355)
- [Chelating Agents binds to Copper] which results in increased expression of PIK3CA mRNA (PMID 30911355)
- [Chelating Agents binds to Copper] which results in increased expression of PIK3CB mRNA (PMID 30911355)
- [Chelating Agents binds to Copper] which results in increased expression of PIK3CD mRNA (PMID 30911355)
- [Disulfiram binds to Copper] which results in increased expression of PIK3IP1 mRNA (PMID 24690739)
- [Chelating Agents binds to Copper] inhibits the reaction [U 0126 results in increased expression of PIK3R1 protein modified form] (PMID 30911355)
- [Chelating Agents binds to Copper] which results in decreased expression of PIK3R1 protein modified form (PMID 30911355)
- [Chelating Agents binds to Copper] which results in decreased phosphorylation of PIK3R1 protein (PMID 30911355)
- [Chelating Agents binds to Copper] which results in increased expression of PIK3R1 mRNA (PMID 30911355)
- [Chelating Agents binds to Copper] which results in decreased expression of PIK3R3 mRNA (PMID 30911355)
- [Organoselenium Compounds binds to Copper] which results in increased expression of PIK3R5 mRNA (PMID 25167922)
- [Chelating Agents binds to Copper] which results in increased expression of PIM1 mRNA (PMID 30911355)
- [Organoselenium Compounds binds to Copper] which results in decreased expression of PIM1 protein (PMID 25167922)
- [Organoselenium Compounds binds to Copper] which results in increased expression of PIM1 mRNA (PMID 25167922)
- [NSC 689534 binds to Copper] which results in decreased expression of PIMREG mRNA (PMID 20971185)
- [Disulfiram binds to Copper] which results in decreased expression of PIN4P1 mRNA (PMID 24690739)
- [Disulfiram binds to Copper] which results in decreased expression of PIP4K2A mRNA (PMID 24690739)
- [NSC 689534 binds to Copper] which results in increased expression of PIR mRNA (PMID 20971185)
- [NSC 689534 binds to Copper] which results in increased expression of PITPNM3 mRNA (PMID 20971185)
- [NSC 689534 binds to Copper] which results in increased expression of PIWIL4 mRNA (PMID 20971185)
- [NSC 689534 binds to Copper] which results in decreased expression of PKDCC mRNA (PMID 20971185)
- PKM protein binds to Copper (PMID 15359738)
- [Chelating Agents binds to Copper] which results in increased expression of PKMYT1 mRNA (PMID 30911355)
- [Chelating Agents binds to Copper] which results in increased expression of PKN1 mRNA (PMID 30911355)
- [Chelating Agents binds to Copper] which results in increased expression of PKN2 mRNA (PMID 30911355)
- [Chelating Agents binds to Copper] which results in decreased expression of PKN3 mRNA (PMID 30911355)
- [Chelating Agents binds to Copper] which results in decreased expression of PLA2G4A mRNA (PMID 30911355)
- [Chelating Agents binds to Copper] which results in increased expression of PLA2G4C mRNA (PMID 30911355)
- [NSC 689534 binds to Copper] which results in decreased expression of PLA2G7 mRNA (PMID 20971185)
- [NSC 689534 binds to Copper] which results in increased expression of PLAC8L1 mRNA (PMID 20971185)
- [Chelating Agents binds to Copper] which results in increased expression of PLAU mRNA (PMID 30911355)
- [Chelating Agents binds to Copper] which results in decreased expression of PLCD4 mRNA (PMID 30911355)
- [Chelating Agents binds to Copper] which results in decreased expression of PLCG1 mRNA (PMID 30911355)
- [Chelating Agents binds to Copper] which results in decreased expression of PLCG2 mRNA (PMID 30911355)
- [NSC 689534 binds to Copper] which results in decreased expression of PLCL2 mRNA (PMID 20971185)
- [NSC 689534 binds to Copper] which results in increased expression of PLCXD2 mRNA (PMID 20971185)
- [Chelating Agents binds to Copper] which results in decreased expression of PLCXD3 mRNA (PMID 30911355)
- [NSC 689534 binds to Copper] which results in decreased expression of PLCXD3 mRNA (PMID 20971185)
- [Chelating Agents binds to Copper] which results in decreased expression of PLD1 mRNA (PMID 30911355)
- [NSC 689534 binds to Copper] which results in decreased expression of PLEKHG3 mRNA (PMID 20971185)
- [Chelating Agents binds to Copper] which results in decreased expression of PLEKHG5 mRNA (PMID 30911355)
- PLG protein binds to Copper (PMID 23896426)
- [NSC 689534 binds to Copper] which results in increased expression of PLIN2 mRNA (PMID 20971185)
- [NSC 689534 binds to Copper] which results in increased expression of PLIN4 mRNA (PMID 20971185)
- [Chelating Agents binds to Copper] which results in decreased expression of PLK1 mRNA (PMID 30911355)
- [NSC 689534 binds to Copper] which results in decreased expression of PLK1 mRNA (PMID 20971185)
- [Disulfiram binds to Copper] which results in increased expression of PLOD2 mRNA (PMID 24690739)
- [NSC 689534 binds to Copper] which results in increased expression of PLOD2 mRNA (PMID 20971185)
- [Disulfiram binds to Copper] which results in decreased expression of PLPBP mRNA (PMID 24690739)
- [NSC 689534 binds to Copper] which results in increased expression of PLPP5 mRNA (PMID 20971185)
- [NSC 689534 binds to Copper] which results in decreased expression of PLPPR5 mRNA (PMID 20971185)
- [Disulfiram binds to Copper] which results in increased expression of PLSCR4 mRNA (PMID 24690739)
- [NSC 689534 binds to Copper] which results in increased expression of PLSCR4 mRNA (PMID 20971185)
- [Disulfiram binds to Copper] which results in increased expression of PLXNB2 mRNA (PMID 24690739)
- [Chelating Agents binds to Copper] which results in decreased expression of PLXNB3 mRNA (PMID 31162603)
- [NSC 689534 binds to Copper] which results in decreased expression of PM20D2 mRNA (PMID 20971185)
- [Chelating Agents binds to Copper] which results in increased expression of PMAIP1 mRNA (PMID 30911355)
- [Disulfiram binds to Copper] which results in decreased expression of PNLDC1 mRNA (PMID 24690739)
- [Disulfiram binds to Copper] which results in increased expression of PNMA2 mRNA (PMID 24690739)
- [NSC 689534 binds to Copper] which results in decreased expression of PNPLA4 mRNA (PMID 20971185)
- [NSC 689534 binds to Copper] which results in increased expression of PNPLA8 mRNA (PMID 20971185)
- [NSC 689534 binds to Copper] which results in decreased expression of PNPO mRNA (PMID 20971185)
- [NSC 689534 binds to Copper] which results in decreased expression of POGLUT2 mRNA (PMID 20971185)
- [NSC 689534 binds to Copper] which results in decreased expression of POGLUT3 mRNA (PMID 20971185)
- [NSC 689534 binds to Copper] which results in decreased expression of POLA1 mRNA (PMID 20971185)
- [NSC 689534 binds to Copper] which results in decreased expression of POLA2 mRNA (PMID 20971185)
- [NSC 689534 binds to Copper] which results in decreased expression of POLD1 mRNA (PMID 20971185)
- [NSC 689534 binds to Copper] which results in decreased expression of POLD3 mRNA (PMID 20971185)
- [NSC 689534 binds to Copper] which results in decreased expression of POLE2 mRNA (PMID 20971185)
- [NSC 689534 binds to Copper] which results in decreased expression of POLR1G mRNA (PMID 20971185)
- [Disulfiram binds to Copper] which results in decreased expression of POLR2C mRNA (PMID 24690739)
- [Disulfiram binds to Copper] which results in decreased expression of POLR2M mRNA (PMID 24690739)
- [NSC 689534 binds to Copper] which results in decreased expression of POLR3K mRNA (PMID 20971185)
- 1,2-dioleoyl-sn-glycero-3-phosphoglycerol inhibits the reaction [Copper promotes the reaction [Ascorbic Acid results in decreased activity of PON1 protein]] (PMID 15104111)
- 1,2-dipalmitoylphosphatidylglycerol inhibits the reaction [Copper promotes the reaction [Ascorbic Acid results in decreased activity of PON1 protein]] (PMID 15104111)
- Copper promotes the reaction [Ascorbic Acid results in decreased activity of PON1 protein] (PMID 15104111)
- Hypochlorous Acid promotes the reaction [Copper promotes the reaction [Ascorbic Acid results in decreased activity of PON1 protein]] (PMID 15104111)
- Oleic Acid inhibits the reaction [Copper promotes the reaction [Ascorbic Acid results in decreased activity of PON1 protein]] (PMID 15104111)
- PON1 protein binds to Copper (PMID 23896426)
- Sulfhydryl Compounds inhibits the reaction [Copper promotes the reaction [Ascorbic Acid results in decreased activity of PON1 protein]] (PMID 15104111)
- [NSC 689534 binds to Copper] which results in decreased expression of POP1 mRNA (PMID 20971185)
- [Disulfiram binds to Copper] which results in decreased expression of POP4 mRNA (PMID 24690739)
- [NSC 689534 binds to Copper] which results in increased expression of POR mRNA (PMID 20971185)
- [Disulfiram binds to Copper] which results in increased expression of POSTN mRNA (PMID 24690739)
- [NSC 689534 binds to Copper] which results in decreased expression of POU3F2 mRNA (PMID 20971185)
- [NSC 689534 binds to Copper] which results in decreased expression of PPAN mRNA (PMID 20971185)
- [Chelating Agents binds to Copper] which affects the expression of PPARG mRNA (PMID 30911355)
- [Chelating Agents binds to Copper] which results in decreased expression of PPARGC1A mRNA (PMID 31162603)
- [NSC 689534 binds to Copper] which results in decreased expression of PPARGC1B mRNA (PMID 20971185)
- PPBP protein binds to Copper (PMID 23896426)
- [Disulfiram binds to Copper] which results in decreased expression of PPIA mRNA (PMID 24690739)
- [NSC 689534 binds to Copper] which results in decreased expression of PPIA mRNA (PMID 20971185)
- PPIA protein binds to Copper (PMID 15359738)
- [Chelating Agents binds to Copper] which results in increased expression of PPM1A mRNA (PMID 30911355)
- [Chelating Agents binds to Copper] which results in increased expression of PPM1B mRNA (PMID 30911355)
- [Chelating Agents binds to Copper] which results in increased expression of PPM1D mRNA (PMID 30911355)
- [NSC 689534 binds to Copper] which results in decreased expression of PPM1H mRNA (PMID 20971185)
- [Disulfiram binds to Copper] which results in decreased expression of PPP1R15A mRNA (PMID 24690739)
- [NSC 689534 binds to Copper] which results in increased expression of PPP1R15A mRNA (PMID 20971185)
- [Organoselenium Compounds binds to Copper] which results in increased expression of PPP1R15A mRNA (PMID 25167922)
- [NSC 689534 binds to Copper] which results in increased expression of PPP1R18 mRNA (PMID 20971185)
- [NSC 689534 binds to Copper] which results in increased expression of PPP1R3B mRNA (PMID 20971185)
- [Disulfiram binds to Copper] which results in decreased expression of PPP1R3C mRNA (PMID 24690739)
- [Chelating Agents binds to Copper] which results in increased expression of PPP2CA mRNA (PMID 30911355)
- [Chelating Agents binds to Copper] which results in increased expression of PPP2CB mRNA (PMID 30911355)
- [Chelating Agents binds to Copper] which results in decreased expression of PPP2R1A mRNA (PMID 30911355)
- [Chelating Agents binds to Copper] which results in decreased expression of PPP2R1B mRNA (PMID 30911355)
- [Chelating Agents binds to Copper] which results in increased expression of PPP2R2A mRNA (PMID 30911355)
- [Chelating Agents binds to Copper] which results in increased expression of PPP2R2B mRNA (PMID 30911355)
- [Disulfiram binds to Copper] which results in decreased expression of PPP2R2B mRNA (PMID 24690739)
- [Chelating Agents binds to Copper] which results in increased expression of PPP2R2C mRNA (PMID 30911355)
- [Chelating Agents binds to Copper] which results in increased expression of PPP2R2D mRNA (PMID 30911355)
- [NSC 689534 binds to Copper] which results in increased expression of PPP2R2D mRNA (PMID 20971185)
- [Chelating Agents binds to Copper] which results in increased expression of PPP2R3A mRNA (PMID 30911355)
- [Chelating Agents binds to Copper] which results in increased expression of PPP2R3C mRNA (PMID 30911355)
- [Chelating Agents binds to Copper] which results in increased expression of PPP2R5A mRNA (PMID 30911355)
- [Chelating Agents binds to Copper] which results in increased expression of PPP2R5B mRNA (PMID 30911355)
- [NSC 689534 binds to Copper] which results in increased expression of PPP2R5B mRNA (PMID 20971185)
- [Chelating Agents binds to Copper] which results in decreased expression of PPP2R5C mRNA (PMID 30911355)
- [Chelating Agents binds to Copper] which results in decreased expression of PPP2R5D mRNA (PMID 30911355)
- [Chelating Agents binds to Copper] which results in decreased expression of PPP3CA mRNA (PMID 30911355)
- [Chelating Agents binds to Copper] which results in increased expression of PPP3CC mRNA (PMID 30911355)
- [Chelating Agents binds to Copper] which results in increased expression of PPP3R1 mRNA (PMID 30911355)
- [Chelating Agents binds to Copper] which results in decreased expression of PPP5C mRNA (PMID 30911355)
- [NSC 689534 binds to Copper] which results in increased expression of PRAF2 mRNA (PMID 20971185)
- [NSC 689534 binds to Copper] which results in decreased expression of PRC1 mRNA (PMID 20971185)
- PRDX1 protein binds to Copper (PMID 14534351, 15359738)
- PRDX2 protein binds to Copper (PMID 15359738)
- PRDX6 protein binds to Copper (PMID 15359738)
- [NSC 689534 binds to Copper] which results in increased expression of PREPL mRNA (PMID 20971185)
- [NSC 689534 binds to Copper] which results in decreased expression of PRIM1 mRNA (PMID 20971185)
- [Chelating Agents binds to Copper] which results in increased expression of PRKAA1 mRNA (PMID 30911355)
- [Chelating Agents binds to Copper] which results in increased expression of PRKAA2 mRNA (PMID 30911355)
- [NSC 689534 binds to Copper] which results in increased expression of PRKAB2 mRNA (PMID 20971185)
- [NSC 689534 binds to Copper] which results in decreased expression of PRKAR2B mRNA (PMID 20971185)
- [Thiosemicarbazones binds to Copper] which results in decreased expression of PRKCA protein (PMID 20931265)
- [Chelating Agents binds to Copper] which results in decreased expression of PRKCB mRNA (PMID 30911355)
- [Chelating Agents binds to Copper] which results in increased expression of PRKCG mRNA (PMID 30911355)
- [Chelating Agents binds to Copper] which results in decreased expression of PRKCQ mRNA (PMID 30911355)
- [Chelating Agents binds to Copper] which results in decreased expression of PRKDC mRNA (PMID 30911355)
- [NSC 689534 binds to Copper] which results in decreased expression of PRKX mRNA (PMID 20971185)
- Copper inhibits the reaction [[Progesterone co-treated with Estrogens] results in increased secretion of PRL protein] (PMID 32004626)
- Copper promotes the reaction [PRL protein binds to PRLR protein] (PMID 6197504)
- [NSC 689534 binds to Copper] which results in decreased expression of PRMT7 mRNA (PMID 20971185)
- Copper affects the reaction [1,2-Dipalmitoylphosphatidylcholine affects the folding of PRNP protein modified form] (PMID 20936829)
- [Copper binds to PRNP protein] which results in increased reduction of Copper (PMID 19697239)
- [[Copper binds to PRNP protein] which results in increased reduction of Copper] which results in increased abundance of Reactive Oxygen Species (PMID 19697239)
- [[[Copper binds to PRNP protein] which results in increased reduction of Copper] which results in increased abundance of Reactive Oxygen Species] which results in increased cleavage of PRNP protein (PMID 19697239)
- [Copper co-treated with NADP] promotes the reaction [PRNP protein binds to PRNP protein] (PMID 19149680)
- [Copper co-treated with NADP] results in increased susceptibility to [PRNP protein binds to PRNP protein] (PMID 19149680)
- PRNP protein binds to Copper (PMID 16847141, 17112476)
- [PRNP protein binds to Copper] which results in increased activity of SOD1 protein (PMID 17112476)
